Acetyl-CoA thiol esterase (Uncharacterized protein, acot12, UniProt E7FCU2)

Organism: not recorded

Reactions catalysed:
Acetyl-CoA + Water => Coenzyme A + Acetic acid